narcosis leads to Increase, Mitochondrial dysfunction
Key event relationship 3148, AOP-Wiki
Upstream event: narcosis
Downstream event: Increase, Mitochondrial dysfunction

Part of:
- AOP from chemical insult to cell death (AOP 205)